MNXR163523: ATP:5-fluorodeoxyuridine-monophosphate phosphotransferase

Reaction: H(+) + 5-fluorodeoxyuridine monophosphate + ATP = ADP + 5-Fluorodeoxyuridine diphosphate
Mass and charge balanced.
Compounds:
- H(+) (MNXM1; mnx:PROTON), H, charge 1, SMILES [H+]
- 5-fluorodeoxyuridine monophosphate (MNXM38120; chebi:2129), C9H12FN2O8P, charge 0, SMILES O=C1NC(=O)N([C@H]2C[C@H](O)[C@@H](COP(=O)(O)O)O2)C=C1F
- ATP (MNXM3; chebi:30616), C10H12N5O13P3, charge -4, SMILES NC1=NC=NC2=C1N=CN2[C@@H]1O[C@H](COP(=O)([O-])OP(=O)([O-])OP(=O)([O-])[O-])[C@@H](O)[C@H]1O
- ADP (MNXM40333; chebi:456216), C10H12N5O10P2, charge -3, SMILES NC1=NC=NC2=C1N=CN2[C@@H]1O[C@H](COP(=O)([O-])OP(=O)([O-])[O-])[C@@H](O)[C@H]1O
- 5-Fluorodeoxyuridine diphosphate (MNXM814679; keggC:C21750), C9H13FN2O11P2, charge 0, SMILES O=C1NC(=O)N([C@H]2C[C@H](O)[C@@H](COP(=O)(O)OP(=O)(O)O)O2)C=C1F
EC numbers: 2.7.4.14 (UMP/CMP kinase)

The same reaction in each source database:
- KEGG R11892 (ATP:5-fluorodeoxyuridine-monophosphate phosphotransferase): ATP + 5-Fluorodeoxyuridine monophosphate <=> ADP + 5-Fluorodeoxyuridine diphosphate
